cyclopiazonic acid
Oryctolagus cuniculus, Comparative Toxicogenomics Database, MeSH C000543

Effects on cell and tissue processes:
- cyclopiazonic acid inhibits the reaction [remogliflozin etabonate results in increased vasodilation], in Femoral Artery (PMID 39788209)
